Possible Homo sapiens genes, matched automatically to the figure's text: ULK1, ATG101, ATG13, ATG14, ATG3, ATG16L1, WIPI2, ATG12
Possible Mus musculus genes, matched automatically to the figure's text: Ulk1, Atg101, Atg13, Atg14, Atg3, Atg16l1, Wipi2, Atg12

Caption: The mTOR complex 1 (mTORC1) contributes to the initiation of autophagy, integrates upstream signals such as PI3K/Akt pathway, AMPK, P53, and Bcl-2 protein family, which play different regulatory roles in autophagy. The ULK1 complex induces vesicle nucleation and translocates to a characteristic endoplasmic reticulum (ER) structure called omegasome, where it phosphorylates PI3KC3 complex I to produce phosphatidylinositol-3-phosphate (PI3P) in omegasome. Specifically, Beclin1, a Bcl-2-homology (BH)-3 domain-only protein, is phosphorylated by ULK1 and acts as a scaffold for the PI3KC3 complex I, which facilitates localization of autophagy proteins to the phagophore. Atg9 is a transmembrane protein, which participates in the early stage of phagophore formation. PI3P recruits specific autophagy effectors, such as WIPIs (mammalian homolog of yeast Atg18) and zinc finger FYVE-type containing 1 (DFCP1). WIPIs directly binds to ATG16L1 under the regulation of the ubiquitin-like conjugation system to form the ATG12-ATG5-ATG16L1 complex and LC3 (mammalian homolog of yeast Atg8)-phosphatidylethanolamine (PE) binding. Ultimately, the isolation membrane is elongated and closed to form the autophagosome. This binding reaction results in the conversion of LC3-I to LC3-II, a common autophagosome marker. When the autophagosome matures, it sheds the ATG proteins and fuses with the lysosome to produce autophagolysosome. Both the inner membrane of the autophagic vesicle and the luminal contents are degraded by lysosomal hydrolases (cathepsins B, D, and L). The resulting monomer molecules (such as amino acids and lipids) are recycled into the cytoplasm for reuse. The pointed and blunt arrowheads indicate activation and inhibitory interactions, respectively. Ub, ubiquitin.
Paper: Emerging role of the Hippo pathway in autophagy. Dongying Wang, et al. Cell Death Dis. 2020 Oct;11(10):880. PMC7576599, F1
Pathway figure: Emerging role of the Hippo pathway in autophagy
